# Xeroderma
Organism: Homo sapiens
Source: DisGeNet, disease

Members (3):
1. GJB2, PNPLA1, SUPV3L1